Automatic matches of the figure's words to Homo sapiens gene names (unchecked): IL1B, SOX9, MMP3, MMP13, MT-CO2, COL2A1, ACAN

Caption: A schematic abstract illustrating RosA's effects on both inhibiting catabolic factors and promoting ECM synthesis through the inhibition of the NF-κB pathway
Paper: Rosmarinic acid promotes cartilage regeneration through Sox9 induction via NF-κB pathway inhibition in mouse osteoarthritis progression. Ye Eun Sim, et al. Heliyon. 2024 Oct 15;10(19). PMC11497390, F7
Pathway figure: Rosmarinic acid promotes cartilage regeneration through Sox9 induction via NFKB pathway inhibition in mouse osteoarthritis progression
